Protein ubiquitination in Brugia malayi (Filarial nematode worm)

Class: Protein modification

Member: F-box/SPRY domain-containing protein 1, gene Bm1_56115, UniProt A8QGZ7
  Location: Synapse
  Function: Component of a SCF (SKP1-CUL1-F-box protein) E3 ubiquitin ligase complex which may regulate restriction and/or maturation of synapses.
